Nitrogen Metabolism in Escherichia coli BW2952
Subsystem of iBWG_1329, a genome-scale metabolic model of Escherichia coli BW2952. It holds 12 reactions and 15 genes.

- Dopamine + H2O + O2 → 3,4-Dihydroxyphenylacetaldehyde + Hydrogen peroxide + Ammonium in the periplasm. 4-(2-Aminoethyl)-1,2-benzenediol:oxygen oxidoreductase(deaminating)(flavin-containing) (EC 1.4.3.4, 1.4.9.2, 1.4.3.21, 1.4.99.4), encoded by tynA [BWG_RS06735].
- Allantoin + H2O → Allantoate + H+ in the cytosol. Allantoinase (EC 3.5.2.5), encoded by BWG_RS02160.
- H+ + Nicotinamide adenine dinucleotide - reduced + 2 Nitric oxide → H2O + Nitrous oxide + Nicotinamide adenine dinucleotide in the cytosol. NADH:flavorubredoxin oxidoreductase (EC 1.7.1.14), encoded by BWG_RS13545 and BWG_RS13550.
- Nitrate [periplasm] + Ubiquinol-8 [cytosol] → H2O [periplasm] + Nitrite [periplasm] + Ubiquinone-8 [cytosol]. Nitrate reductase (Ubiquinol-8), encoded by (napB [BWG_RS10930] and BWG_RS10945) and BWG_RS10925 and BWG_RS10940 and BWG_RS10935.
- 2 H+ [periplasm] + Nitrite [periplasm] + 3 Ubiquinol-8 [cytosol] → 2 H2O [periplasm] + Ammonium [periplasm] + 3 Ubiquinone-8 [cytosol]. Nitrite Reductase (Ubiquinole-8, periplasm), encoded by BWG_RS20965 and BWG_RS20970 and BWG_RS20975 and BWG_RS20980.
- 2 H+ [periplasm] + 3 Menaquinol 8 [cytosol] + Nitrite [periplasm] → 2 H2O [periplasm] + 3 Menaquinone 8 [cytosol] + Ammonium [periplasm]. Nitrite Reductase (Menaquinole-8, periplasm), encoded by BWG_RS20965 and BWG_RS20970 and BWG_RS20975 and BWG_RS20980.
- Nicotinamide adenine dinucleotide - reduced + 2 Nitric oxide + 2 O2 → H+ + Nicotinamide adenine dinucleotide + 2 Nitrate in the cytosol. Nitric oxide dioxygenase (EC 1.14.12.17), encoded by BWG_RS12745.
- Menaquinol 8 [cytosol] + Nitrate [periplasm] → H2O [periplasm] + Menaquinone 8 [cytosol] + Nitrite [periplasm]. Nitrate reductase (Menaquinol-8) (periplasm) (EC 1.7.99.4), encoded by (napB [BWG_RS10930] and BWG_RS10945) and BWG_RS10925.
- Nicotinamide adenine dinucleotide phosphate - reduced + 2 Nitric oxide + 2 O2 → H+ + Nicotinamide adenine dinucleotide phosphate + 2 Nitrate in the cytosol. Nitric oxide dioxygenase (EC 1.14.12.17), encoded by BWG_RS12745.
- H2O + O2 + Phenethylamine → Hydrogen peroxide + Ammonium + Phenylacetaldehyde in the periplasm. Phenethylamine oxidase (EC 1.4.3.4, 1.4.3.22, 1.4.3.21, 1.4.3.6), encoded by tynA [BWG_RS06735].
- H2O + O2 + Tyramine → 4-Hydroxyphenylacetaldehyde + Hydrogen peroxide + Ammonium in the periplasm. Tyramine:oxygen oxidoreductase(deaminating)(flavin-containing) (periplasm) (EC 1.4.3.4, 1.4.3.22, 1.4.9.2, 1.4.3.21, 1.4.99.4), encoded by tynA [BWG_RS06735].
- H2O + 2 H+ + (-)-Ureidoglycolate → CO2 + Glyoxylate + 2 Ammonium in the cytosol. Ureidoglycolate hydrolase (EC 3.5.3.19, 3.5.1.116), encoded by BWG_RS02130.

Genes: tynA, BWG_RS02160, BWG_RS13545, BWG_RS13550, napB, BWG_RS10945, BWG_RS10925, BWG_RS10940, BWG_RS10935, BWG_RS12745, BWG_RS20965, BWG_RS20970, BWG_RS20975, BWG_RS20980, BWG_RS02130